Organism: Xylella fastidiosa (strain 9a5c)

Member: Probable S-methyl-5'-thioinosine phosphorylase, gene XF_2353, UniProt Q9PAZ2, EC 2.4.2.44
  S-methyl-5'-thioinosine + phosphate => 5-(methylsulfanyl)-alpha-D-ribose 1-phosphate + hypoxanthine [RHEA:30643]
  Evidence for the pathway: by sequence model

Pathway: purine nucleoside salvage (purine metabolism) in Xylella fastidiosa (strain 9a5c).
